MAP3K11: innate immunity interactions
Curated in InnateDB. Organism: Homo sapiens.

- AKT1 interacts with MAP3K11 (physical association). coimmunoprecipitation, liver cancer cell, PMID 12458207; affinity chromatography technology, PMID 12458207
- CHUK physically interacts with MAP3K11 (physical interaction). anti tag coimmunoprecipitation, kidney cell line, PMID 10713178; coimmunoprecipitation, T cell, T-lymphocyte cell line, PMID 10713178; enzymatic study, PMID 10713178
- Complex of 3 interactors (physical association). gst pull down, kidney cell line, PMID 12917434
- IKBKB physically interacts with MAP3K11 (physical interaction). anti tag coimmunoprecipitation, kidney cell line, PMID 10713178; enzymatic study, PMID 10713178
- MAP3K11 interacts with TRAF2 (physical association). anti tag coimmunoprecipitation, epithelial cell, embryonic kidney cell line, PMID 19918265; affinity chromatography technology, PMID 19586614
- MAP3K11 interacts with TRAF5 (physical association). anti tag coimmunoprecipitation, epithelial cell, embryonic kidney cell line, PMID 19918265
- MAP3K11 interacts with TRAF6 (physical association). anti tag coimmunoprecipitation, epithelial cell, embryonic kidney cell line, PMID 19918265; affinity chromatography technology, PMID 19586614; affinity chromatography technology, PMID 23172226
- Myd88 interacts with MAP3K11 (physical association). coimmunoprecipitation, epithelial cell, embryonic kidney cell line, PMID 16491077
- Phosphorylation of IKBKB by MAP3K11 (phosphorylation; IKBKB as enzyme target, MAP3K11 as enzyme). in-gel kinase assay, PMID 10713178
- Phosphorylation of CHUK by MAP3K11 (phosphorylation; CHUK as enzyme target, MAP3K11 as enzyme). in-gel kinase assay, epithelial cell, cervical cancer cell line, PMID 10713178